RHEA:75851: all-trans-4-hydroxyretinoate + reduced [NADPH--hemoprotein reductase] + O2 = all-trans-4-oxoretinoate + oxidized [NADPH--hemoprotein reductase] + 2 H2O + H(+)

Left side:
- all-trans-4-hydroxyretinoate: CHEBI:134178; formula C20H27O3, charge -1; SMILES CC1=C(/C=C/C(C)=C/C=C/C(C)=C/C(=O)[O-])C(C)(C)CCC1O
- reduced [NADPH--hemoprotein reductase]: GENERIC:11964; reactive part FMNH2 (CHEBI:57618)
- O2 [dioxygen]: CHEBI:15379; formula O2, charge 0; SMILES O=O
Right side:
- all-trans-4-oxoretinoate: CHEBI:134186; formula C20H25O3, charge -1; SMILES CC1=C(/C=C/C(C)=C/C=C/C(C)=C/C(=O)[O-])C(C)(C)CCC1=O
- oxidized [NADPH--hemoprotein reductase]: GENERIC:11965; reactive part FMN (CHEBI:58210)
- H(+) [hydron]: CHEBI:15378; formula H, charge 1; SMILES [H+]
- 2 x H2O [water]: CHEBI:15377; formula H2O, charge 0; SMILES O
Reaction SMILES (left to right): CC1=C(/C=C/C(C)=C/C=C/C(C)=C/C(=O)[O-])C(C)(C)CCC1O.CC1=C(C)C=C2C(=C1)NC1=C(NC(=O)NC1=O)N2C[C@H](O)[C@H](O)[C@H](O)COP(=O)([O-])[O-].O=O>>CC1=C(/C=C/C(C)=C/C=C/C(C)=C/C(=O)[O-])C(C)(C)CCC1=O.CC1=C(C)C=C2C(=C1)/N=C1/C(=O)[N-]C(=O)N=C1N2C[C@H](O)[C@H](O)[C@H](O)COP(=O)([O-])[O-].[H]O[H].[H]O[H].[H+]
Status: approved, chemically balanced.

Enzymes curated in Swiss-Prot (2 proteins, 2 organisms):
- Homo sapiens (Human): CYP26C1, Cytochrome P450 26C1 (Q6V0L0; physiological direction left-to-right; curator inference; PMID:14532297)
- Mus musculus (Mouse): Cyp26c1, Cytochrome P450 26C1 (B2RXA7; physiological direction left-to-right; curator inference; PMID:15911617)

Literature: PMID:15911617, PMID:14532297
